Candidate Homo sapiens genes, from OCR of the figure and alias matching: RHO, LAP, SMAD7, SMURF1, TRAF4, TRAF6, USP4, USP15, USP11, GRB2, SMAD3, SMAD2, SMAD4, SMURF2, TGFBR1, TGFBR2

Caption: TGFβ signaling pathway showing druggable targets. The TGFβ receptors are dual-specificity kinases capable of phosphorylating serine/threonine and tyrosine residues. The canonical SMAD signaling pathway requires ligand-induced kinase activity of TGFβR2, which phosphorylates TGFβR1. TGFβR1 then phosphorylates the receptor-associated SMADs, SMAD2 and SMAD3. Phosphorylated SMAD2/3 forms a hexameric complex with SMAD4 and shuttles to the nucleus to initiate transcriptional responses that are context dependent and influenced by the availability of other transcription factors and cofactors. The TGFβ receptors can also directly activate other non-SMAD signaling pathways, including PI3K/AKT/mTORC, JNK, p38 MAPK, MEK/ERK, NF-κB/JAK/STAT, and Rho kinases. These pathways are activated by TGFβ binding to its receptors within distinct subcellular compartments (caveolae versus clathrin-coated pits), often with slower kinetics, and with lower magnitude of signal transduction than their activation by other stimuli. Non-SMAD and SMAD signaling pathways compete; for example, several non-SMAD pathways require SHCA binding to TGFβR1, and SHCA competes with R-SMADs for binding to TGFβR1. SARA potentiates R-SMAD binding to TGFβR1, while SMAD7 and TMEPAI antagonize this binding. Whereas the SHCA/GRB2/RAS/ERK pathway depends on TGFβR1 kinase activity, TRAF4/6 mediates ligand-activated signaling of JNK, p38 MAPK, and NF-κB pathways independent of TGFβR1 kinase activity. In this case, TGFβ induces recruitment of TAK1 to the type I receptor by its association with TRAF4 or TRAF6, which are RING domain E3 ubiquitin kinases. TRAF4/6 is activated by ligand-induced conformational changes in TGFβR1, causing ubiquitination and consequent activation of this kinase and its downstream pathways. Ubiquitination of TRAF4/6 and of SMADs by SMURF1/2 results in degradation of these targets, with USP deubiquitinases counteracting this activity. Abbreviations: ECM, extracellular matrix; LAP, latency-associated peptide; LTBP, latent TGFβ-binding protein; RGD, arginylglycylaspartic acid; TGFβR1, TGFβ receptor type 1; TGFβR2, TGFβ receptor type 2.
Paper: TGFβ: Signaling Blockade for Cancer Immunotherapy. Szu-Ying Chen, et al. Annu Rev Cancer Biol. ;6(1):123-146. PMC9645596, F1
Pathway figure: TGFB: Signaling Blockade for Cancer Immunotherapy
